Organism: Mus musculus
Source: CORUM 5.0

Subunits:
1. Icam4
2. Itgax
3. Itgb2

Complex: Itgax-Itgb2-Icam4 complex